sappanone A
Mus musculus, Comparative Toxicogenomics Database, MeSH C000601074

Sappanone A affects the localization of protein:
- Nfe2l2 (PMID 36126895)

Interactions in context:
- sappanone A inhibits the reaction [Acetaminophen results in increased expression of CCL2 mRNA] (PMID 36126895)
- sappanone A inhibits the reaction [Acetaminophen results in increased expression of CXCL1 mRNA] (PMID 36126895)
- sappanone A inhibits the reaction [Acetaminophen results in increased expression of CXCL2 mRNA] (PMID 36126895)
- sappanone A inhibits the reaction [Acetaminophen results in increased activity of GOT1 protein] (PMID 36126895)
- sappanone A inhibits the reaction [Acetaminophen results in increased activity of GPT protein] (PMID 36126895)
- sappanone A inhibits the reaction [Acetaminophen results in increased expression of IL1B mRNA] (PMID 36126895)
- sappanone A inhibits the reaction [Acetaminophen results in increased expression of TNF mRNA] (PMID 36126895)

Effects on cell and tissue processes:
- sappanone A inhibits the reaction [Acetaminophen results in increased detection of oxidative stress], in Liver (PMID 36126895)
- sappanone A results in increased positive regulation of glutathione biosynthetic process, in Hepatocytes (PMID 36126895)
